MNXR178821: TRANS-RXNAVI-26497.ce

Reaction: Cu (MNXM731172) [side 1] = Cu (MNXM731172) [side 2]
Mass and charge balanced. Transport between compartments.
Compounds:
- Cu (MNXM731172; seedM:cpd28735)

The same reaction in each source database:
- ModelSEED rxn29531 (TRANS-RXNAVI-26497.ce): Cu [outside] = Cu [inside]
